Curated chemical-gene interactions, Comparative Toxicogenomics Database
Organism: Gallus gallus

Effects on cell and tissue processes:
- alpha-Tocopherol inhibits the reaction [the compound affects embryo development], in Embryo, Nonmammalian (PMID 31530885)
- the compound affects embryo development, in Embryo, Nonmammalian (PMID 31530885)

Compound: Cannabidiol (MeSH D002185)
